MNXR174015: tRNA 5-methylaminomethyl-2-thiouridylate 5'-methyltransferase

Reaction: S-adenosyl-L-homocysteine + a 5-[(methylamino)methyl]-2-thiouridine34 in tRNA = S-adenosyl-L-methionine + tRNA-Holder
Not balanced or not checked.
Compounds:
- S-adenosyl-L-homocysteine (MNXM1102167; chebi:57856), C14H20N6O5S, charge 0, SMILES NC1=NC=NC2=C1N=CN2[C@@H]1O[C@H](CSCC[C@H]([NH3+])C(=O)[O-])[C@@H](O)[C@H]1O
- a 5-[(methylamino)methyl]-2-thiouridine34 in tRNA (MNXM147921; metacycM:tRNA-Containing-5MeAminoMe-2-ThioU), C11H16N3O11P2S*2, charge -1, SMILES [*]OP(=O)([O-])OC[C@H]1O[C@@H](N2C=C(C[NH2+]C)C(=O)NC2=S)[C@H](O)[C@@H]1OP(=O)([O-])O[*]
- S-adenosyl-L-methionine (MNXM1363767; chebi:59789), C15H23N6O5S, charge 1, SMILES C[S+](CC[C@H]([NH3+])C(=O)[O-])C[C@H]1O[C@@H](N2C=NC3=C2N=CN=C3N)[C@H](O)[C@@H]1O
- tRNA-Holder (MNXM722275; seedM:cpd28567), C15H21O19P3*5, charge -3, SMILES [*]O[C@H]1[C@@H](O)[C@H]([*])O[C@@H]1COP(=O)([O-])O[C@H]1[C@@H](O)[C@H]([*])O[C@@H]1COP(=O)([O-])O[C@H]1[C@@H](O)[C@H]([*])O[C@@H]1COP(=O)([O-])O[*]
EC numbers: 2.1.1.61 (tRNA 5-(aminomethyl)-2-thiouridylate-methyltransferase)

The same reaction in each source database:
- ModelSEED rxn17424 (tRNA 5-methylaminomethyl-2-thiouridylate 5'-methyltransferase; 2.1.1.61-RXN.c; S-adenosyl-L-methionine:tRNA (5-methylaminomethyl-2-thio-uridylate)-methyltransferase; tRNA (5-methylaminomethyl-2-thiouridylate)-methyltransferase; transfer ribonucleate 5-methylaminomethyl-2-thiouridylate 5-methyltransferase): S-Adenosyl-L-methionine + tRNA-Holder = S-Adenosyl-homocysteine + tRNA-Containing-5MeAminoMe-2-ThioU
